Target: CTC1
Organism: Homo sapiens
Identifier: Q2NKJ3
Protein name: CST complex subunit CTC1

Regulation collected from pathway and interaction resources:
E2F4 (Transcription factor E2F4) regulates transcription of CTC1 [HTRIdb; PMID 17531812]
FOXP3 (Forkhead box protein P3) regulates transcription of CTC1 [HTRIdb; PMID 20554955]
Binding partners, no direction known: POT1 [DIP, HINT; PMID 22763445, 37215005]; STN1 [DIP, HINT, IntAct; PMID 22763445, 19854130, 32499435, 33961781, 35578024, 35830881, 37215005]; TEN1 [HINT, IntAct; PMID 19854130, 22763445, 33961781, 35578024, 28514442]; TPP1 [DIP, HINT; PMID 22763445, 25172512]

Intercellular roles and location: intracellular, transmembrane